Pyrroloquinoline quinone biosynthesis: steps and enzymes across species

Class: Cofactor biosynthesis. Curated in 81 organisms.

Members:
- Coenzyme PQQ synthesis protein B, 58 proteins
- Pyrroloquinoline-quinone synthase (EC 1.3.3.11), 49 proteins: 6-(2-amino-2-carboxyethyl)-7,8-dioxo-1,2,3,4,7,8-hexahydroquinoline-2,4-dicarboxylate + 3 O2 = pyrroloquinoline quinone + 2 H2O2 + 2 H2O + H(+)
- PqqA peptide cyclase (EC 1.21.98.4), 49 proteins: [PQQ precursor protein] + S-adenosyl-L-methionine = E-Y cross-linked-[PQQ precursor protein] + 5'-deoxyadenosine + L-methionine + H(+)
- PqqA binding protein, 42 proteins
- Coenzyme PQQ synthesis protein A, 37 proteins
- Coenzyme PQQ synthesis protein F (EC 3.4.24.-), 5 proteins
- Bifunctional coenzyme PQQ synthesis protein C/D (EC 1.3.3.11), 1 protein: 6-(2-amino-2-carboxyethyl)-7,8-dioxo-1,2,3,4,7,8-hexahydroquinoline-2,4-dicarboxylate + 3 O2 = pyrroloquinoline quinone + 2 H2O2 + 2 H2O + H(+)
- PqqA binding protein 1, 1 protein
- PqqA binding protein 2, 1 protein
